Altered metabolic pathway by ALY688 in TAC-induced HFrEF
Systemic Metabolomic Remodeling in Pressure Overload-Induced Heart Failure Indicates Modulation of a Gut–Liver–Heart Axis by the Adiponectin Receptor Agonist ALY688. Yubin Lei, et al. Metabolites. 2026 Jan;16(1). PMC12844475, F4

Overview of altered metabolic pathway by ALY688 in TAC-induced HFrEF. Schematic overview of altered metabolic pathways involving amino acid catabolism, TCA cycle intermediates, and gut microbiota-derived metabolites. Heatmaps show relative metabolite abundance across Sham, TAC, and TAC-A groups (red = high, blue = low). TAC induced elevation of key metabolites associated with mitochondrial stress and inflammation, including TMAO, 5-AVA, kynurenine, and succinate, alongside disruption of serine, tryptophan, and aspartate metabolism. ALY688 treatment partially restored these dysregulated metabolites toward Sham-like levels, suggesting improved mitochondrial metabolic balance and reduced gut–heart metabolic stress
